EC 1.8.2.6: S-disulfanyl-L-cysteine oxidoreductase

Other names: sulfur dehydrogenase
Class: Oxidoreductases (EC 1.-.-.-) > Acting on a sulfur group of donors (EC 1.8.-.-) > With a cytochrome as acceptor (EC 1.8.2.-)
Reaction catalysed:
- S-disulfanyl-L-cysteinyl-[SoxY protein] + 6 Fe(III)-[cytochrome c] + 3 H2O = S-sulfosulfanyl-L-cysteinyl-[SoxY protein] + 6 Fe(II)-[cytochrome c] + 7 H(+)
Rhea reactions: S-disulfanyl-L-cysteinyl-[SoxY protein] + 6 Fe(III)-[cytochrome c] + 3 H2O = S-sulfosulfanyl-L-cysteinyl-[SoxY protein] + 6 Fe(II)-[cytochrome c] + 7 H(+) (RHEA:16993)
Comments:
- The enzyme is part of the Sox enzyme system, which participates in a bacterial thiosulfate oxidation pathway that produces sulfate.
- The enzyme from the bacterium Paracoccus pantotrophus contains a molybdoprotein component and a diheme c-type cytochrome component.
- The enzyme successively oxidizes the outer sulfur atom in [SoxY protein]-S-disulfanyl-L-cysteine, using three water molecules and forming [SoxY protein]-S-sulfosulfanyl-L-cysteine.
- During the process, six electrons are transferred to the electron chain via cytochrome c.
